Curated chemical-gene interactions, Comparative Toxicogenomics Database
Organism: Canis lupus familiaris

The compound affects the expression of mRNA:
- ABCA1, ABCB1, ABCB11, ABCB4, ABCC1, ABCC2, ABCC3, ACAA1, ACAD9, ACADM, ACADS, ACADVL, ACAT1, ACLY, ACO1, ACO2, ACOT12, ACOT2, ACOT6, ACOT7, ACOX1, ACOX3, ADH1C, AHSG, ALB, ALDH1A1, APOA5, C3, C9, CD44, CES2, CPT1A, CPT1B, CPT2, CRAT, CROT, CRYAB, CS, CTSB, CYC1, CYP1A1, CYP1A2, CYP1B1, CYP2A13, CYP2B6, CYP2D15, CYP2E1, CYP3A12, CYP4A11, DHCR24, DLD, DNAJA1, DNAJA2, DNAJA3, DNAJB1, DNAJB6, DNAJC3, DNAJC5, ECHS1, EHHADH, EPHX1, FH, FHL2, FMO3, GCLM, GJB1, GPX1, GPX3, GSTA3, HMOX1, HPX, HSF1, HSP70, HSP90AA1, HSP90AB1, HSP90B1, HSPA4, HSPA5, HSPA8, HSPA9, HSPB1, HSPB2, HSPB6, HSPB8, HSPD1, HSPE1, HSPH1, IDH2, IDH3A, IDH3G, IFNG, JAG1, MAOB, MDH1, MKI67, MPO, NCOA7, NR5A2, NUDT1, OGDH, PON1, PPP1R15B, PRDX1, PRDX6, PTGS2, S100A8, SDHA, SDHB, SDHD, SLC10A1, SUCLA2, SUCLG1, SUCLG2, TAGLN, TCP1, TXNIP, TXNRD2, UCP1, UCP2, UCP3 (PMID 25976427)

The compound results in increased expression of mRNA:
- AHSG, CXCL8, CYP1A2, CYP2A13, CYP2E1, CYP3A12, DEFB1, DNAJB1, HMOX1, HSP70, HSPA1L, HSPA8, HSPH1, PPARG, PTGS2 (PMID 25660481)
- ABCB11, AGPAT2, ATF4, CPT1A, DDIT3, GADD45A, GSTA3, MAG, NQO1, SLCO1A2, UCP2 (PMID 25458622)

The compound results in decreased expression of mRNA:
- ADH1C, CCDC103, CD44, IL5, MAOA, NUDT13, PARP2 (PMID 25660481)

Effects on cell and tissue processes:
- the compound results in increased cell death, in Liver, Hepatocytes (PMID 25660481)
- the compound results in increased cell death, in Bone Marrow, Mesoderm, Enterocytes, Cells, Cultured (PMID 25976427)
- the compound results in increased cell death, in Bone Marrow, Mesoderm, Stem Cells, Cells, Cultured (PMID 25976427)
- the compound affects cell growth, in Bone Marrow, Mesoderm, Enterocytes, Cells, Cultured (PMID 25976427)
- the compound affects cell growth, in Bone Marrow, Mesoderm, Stem Cells, Cells, Cultured (PMID 25976427)
- the compound results in decreased cell population proliferation, in Kidney Tubules, Proximal, Cells, Cultured (PMID 25458622)

Compound: lemongrass oil (MeSH C052901)
